Ascorbic Acid (part 6 of 8)
Homo sapiens, Comparative Toxicogenomics Database, MeSH D001205

- [juglone co-treated with Ascorbic Acid] results in increased apoptotic DNA fragmentation, in Thyroid Gland, Cell Line, Tumor (PMID 29992683)
- Arsenic Trioxide promotes the reaction [Ascorbic Acid results in increased apoptotic process], in Bone and Bones, Cell Line, Tumor (PMID 38160894)
- [Arsenic Trioxide results in increased susceptibility to Ascorbic Acid] which results in increased apoptotic process, in Bone and Bones, Cell Line, Tumor (PMID 38160894)
- Ascorbic Acid affects the reaction [FAS protein affects apoptotic process], in Cells, Cultured, Th1 Cells (PMID 9247148)
- [Ascorbic Acid co-treated with Vitamin E co-treated with beta Carotene] promotes the reaction [Paclitaxel promotes the reaction [Carboplatin results in increased apoptotic process]], in Lung, Cell Line, Tumor (PMID 12356783)
- [Ascorbic Acid co-treated with Vitamin E co-treated with beta Carotene] results in increased apoptotic process, in Lung, Cell Line, Tumor (PMID 12356783)
- Ascorbic Acid inhibits the reaction [[Antimycin A co-treated with chromium hexavalent ion] results in increased apoptotic process], in HeLa Cells (PMID 24732427)
- Ascorbic Acid inhibits the reaction [Bortezomib promotes the reaction [TNFSF10 results in increased apoptotic process]], in Cell Line, Tumor (PMID 16397052)
- Ascorbic Acid inhibits the reaction [Bortezomib results in increased apoptotic process], in Cell Line, Tumor (PMID 16397052)
- Ascorbic Acid inhibits the reaction [chromium hexavalent ion results in increased apoptotic process], in HeLa Cells (PMID 24732427)
- Ascorbic Acid inhibits the reaction [dibutylnitrosamine results in increased apoptotic process], in HL-60 Cells (PMID 19301245)
- Ascorbic Acid inhibits the reaction [dibutylnitrosamine results in increased apoptotic process], in Hep G2 Cells (PMID 19301245)
- Ascorbic Acid inhibits the reaction [Dimethylnitrosamine results in increased apoptotic process], in HL-60 Cells (PMID 18344201)
- Ascorbic Acid inhibits the reaction [Dimethylnitrosamine results in increased apoptotic process], in Hep G2 Cells (PMID 18344201)
- Ascorbic Acid inhibits the reaction [Fenretinide results in increased apoptotic process], in HL-60 Cells (PMID 7811993)
- Ascorbic Acid inhibits the reaction [Glucose results in increased apoptotic process], in Human Umbilical Vein Endothelial Cells (PMID 10502298)
- Ascorbic Acid inhibits the reaction [HIV Envelope Protein gp120 results in increased apoptotic process], in Cells, Cultured, Th1 Cells (PMID 9247148)
- Ascorbic Acid inhibits the reaction [manganese(III)-tetrakis(4-benzoic acid)porphyrin results in increased apoptotic process], in Jurkat Cells (PMID 17325128)
- Ascorbic Acid inhibits the reaction [N-nitrosopiperidine results in increased apoptotic process], in HL-60 Cells (PMID 19301245)
- Ascorbic Acid inhibits the reaction [N-nitrosopiperidine results in increased apoptotic process], in Hep G2 Cells (PMID 19301245)
- Ascorbic Acid inhibits the reaction [N-Nitrosopyrrolidine results in increased apoptotic process], in HL-60 Cells (PMID 18344201)
- Ascorbic Acid inhibits the reaction [N-Nitrosopyrrolidine results in increased apoptotic process], in Hep G2 Cells (PMID 18344201)
- Ascorbic Acid inhibits the reaction [[Rotenone co-treated with chromium hexavalent ion] results in increased apoptotic process], in HeLa Cells (PMID 24732427)
- Ascorbic Acid inhibits the reaction [Rotenone results in increased apoptotic process], in HL-60 Cells (PMID 12496265)
- Ascorbic Acid inhibits the reaction [Troglitazone results in increased apoptotic process], in Jurkat Cells (PMID 17325128)
- Ascorbic Acid inhibits the reaction [tubocapsenolide A results in increased apoptotic process], in Breast, Cell Line, Tumor (PMID 18442981)
- Ascorbic Acid promotes the reaction [Arsenic Trioxide results in increased apoptotic process], in T-Lymphocytes, Cell Line, Tumor (PMID 12750841)
- Ascorbic Acid promotes the reaction [Arsenic Trioxide results in increased apoptotic process], in Leukocytes, Mononuclear (PMID 14632209)
- Ascorbic Acid promotes the reaction [Arsenic Trioxide results in increased apoptotic process], in Bone and Bones, Cell Line, Tumor (PMID 38160894)
- Ascorbic Acid results in decreased apoptotic process, in HL-60 Cells (PMID 9224736)
- Ascorbic Acid results in increased apoptotic process, in Colon, Tumor Cells, Cultured (PMID 9359698)
- Ascorbic Acid results in increased apoptotic process, in Leukocytes, Cell Line, Tumor (PMID 9252655)
- Ascorbic Acid results in increased apoptotic process, in Stomach, Cell Line, Tumor (PMID 20179380)
- Ascorbic Acid results in increased apoptotic process, in Bone and Bones, Cell Line, Tumor (PMID 38160894)
- [Ascorbic Acid results in increased susceptibility to Arsenic Trioxide] which results in increased apoptotic process, in Bone and Bones, Cell Line, Tumor (PMID 38160894)
- Arsenic Trioxide promotes the reaction [[Ascorbic Acid affects ATP metabolic process] which results in decreased abundance of Adenosine Triphosphate], in Bone and Bones, Cell Line, Tumor (PMID 38160894)
- [Arsenic Trioxide results in increased susceptibility to Ascorbic Acid] which affects ATP metabolic process, in Bone and Bones, Cell Line, Tumor (PMID 38160894)
- [[Arsenic Trioxide results in increased susceptibility to Ascorbic Acid] which affects ATP metabolic process] which results in decreased abundance of Adenosine Triphosphate, in Bone and Bones, Cell Line, Tumor (PMID 38160894)
- Ascorbic Acid affects ATP metabolic process, in Bone and Bones, Cell Line, Tumor (PMID 38160894)
- [Ascorbic Acid affects ATP metabolic process] which results in decreased abundance of Adenosine Triphosphate, in Bone and Bones, Cell Line, Tumor (PMID 38160894)
- [Ascorbic Acid co-treated with Antimycin A] affects ATP metabolic process, in HeLa Cells (PMID 24732427)
- [[Ascorbic Acid co-treated with Antimycin A] affects ATP metabolic process] which results in increased abundance of Adenosine Triphosphate, in HeLa Cells (PMID 24732427)
- Ascorbic Acid inhibits the reaction [[[Antimycin A co-treated with chromium hexavalent ion] affects ATP metabolic process] which results in decreased abundance of Adenosine Triphosphate], in HeLa Cells (PMID 24732427)
- Ascorbic Acid inhibits the reaction [[chromium hexavalent ion affects ATP metabolic process] which results in decreased abundance of Adenosine Triphosphate], in HeLa Cells (PMID 24732427)
- Ascorbic Acid inhibits the reaction [[[Rotenone co-treated with chromium hexavalent ion] affects ATP metabolic process] which results in decreased abundance of Adenosine Triphosphate], in HeLa Cells (PMID 24732427)
- Ascorbic Acid inhibits the reaction [sodium arsenite results in increased ATP metabolic process], in U937 Cells (PMID 28703385)
- Ascorbic Acid inhibits the reaction [[sodium arsenite results in increased ATP metabolic process] which results in decreased abundance of Adenosine Triphosphate], in U937 Cells (PMID 28703385)
- Ascorbic Acid promotes the reaction [[Arsenic Trioxide affects ATP metabolic process] which results in decreased abundance of Adenosine Triphosphate], in Bone and Bones, Cell Line, Tumor (PMID 38160894)
- [Ascorbic Acid results in increased susceptibility to Arsenic Trioxide] which affects ATP metabolic process, in Bone and Bones, Cell Line, Tumor (PMID 38160894)
- [[Ascorbic Acid results in increased susceptibility to Arsenic Trioxide] which affects ATP metabolic process] which results in decreased abundance of Adenosine Triphosphate, in Bone and Bones, Cell Line, Tumor (PMID 38160894)
- BMP2 protein promotes the reaction [[Dexamethasone co-treated with Ascorbic Acid co-treated with beta-glycerophosphoric acid] results in increased bone mineralization], in Bone Marrow, Mesenchymal Stem Cells, Cells, Cultured (PMID 30738844)
- [Dexamethasone co-treated with Ascorbic Acid co-treated with beta-glycerophosphoric acid] results in increased bone mineralization, in Bone Marrow, Mesenchymal Stem Cells, Cells, Cultured (PMID 30738844)
- perfluorooctane sulfonic acid inhibits the reaction [[Dexamethasone co-treated with Ascorbic Acid co-treated with beta-glycerophosphoric acid] results in increased bone mineralization], in Bone Marrow, Mesenchymal Stem Cells, Cells, Cultured (PMID 30738844)
- Ascorbic Acid inhibits the reaction [sodium arsenite results in decreased C-5 methylation of cytosine], in Bronchi, Epithelial Cells, Cell Line, Transformed (PMID 33388378)
- Ascorbic Acid inhibits the reaction [[sodium arsenite results in decreased C-5 methylation of cytosine] which results in decreased abundance of 5-hydroxymethyl-2'-deoxycytidine], in Bronchi, Epithelial Cells, Cell Line, Transformed (PMID 33388378)
- [ortho-topolin riboside affects carbohydrate metabolic process] which results in decreased abundance of Ascorbic Acid, in A549 Cells (PMID 35066937)
- Arsenic Trioxide promotes the reaction [Ascorbic Acid results in decreased cell chemotaxis], in Bone and Bones, Cell Line, Tumor (PMID 38160894)
- [Arsenic Trioxide results in increased susceptibility to Ascorbic Acid] which results in decreased cell chemotaxis, in Bone and Bones, Cell Line, Tumor (PMID 38160894)
- Ascorbic Acid promotes the reaction [Arsenic Trioxide results in decreased cell chemotaxis], in Bone and Bones, Cell Line, Tumor (PMID 38160894)
- Ascorbic Acid results in decreased cell chemotaxis, in Bone and Bones, Cell Line, Tumor (PMID 38160894)
- [Ascorbic Acid results in increased susceptibility to Arsenic Trioxide] which results in decreased cell chemotaxis, in Bone and Bones, Cell Line, Tumor (PMID 38160894)
- [juglone co-treated with Ascorbic Acid] results in decreased cell chemotaxis, in Thyroid Gland, Cell Line, Tumor (PMID 29992683)
- Ascorbic Acid inhibits the reaction [Bortezomib results in decreased cell cycle], in Cell Line, Tumor (PMID 16397052)
- [2,3,2-tetramine co-treated with Ascorbic Acid] results in increased cell death, in Blood Cells, HL-60 Cells (PMID 15388883)
- Acetylcysteine inhibits the reaction [[juglone co-treated with Ascorbic Acid] results in increased cell death], in Thyroid Gland, Cell Line, Tumor (PMID 29992683)
- Ascorbic Acid affects the reaction [Homocysteine results in increased cell death], in Human Umbilical Vein Endothelial Cells (PMID 16715183)
- Ascorbic Acid affects the reaction [homocysteine thiolactone results in increased cell death], in Human Umbilical Vein Endothelial Cells (PMID 16715183)
- Ascorbic Acid inhibits the reaction [ciglitazone results in increased cell death], in Jurkat Cells (PMID 17325128)
- Ascorbic Acid inhibits the reaction [hydroxyethyl methacrylate results in increased cell death], in Odontoblasts, Cell Line (PMID 33248029)
- Ascorbic Acid inhibits the reaction [nickel monoxide analog results in increased cell death], in Hep G2 Cells (PMID 24139157)
- Ascorbic Acid inhibits the reaction [Particulate Matter results in increased cell death], in Hep G2 Cells (PMID 24139157)
- Ascorbic Acid inhibits the reaction [SNCA protein mutant form promotes the reaction [Paraquat results in increased cell death]], in Dopaminergic Neurons, Cell Line, Transformed (PMID 27324791)
- Ascorbic Acid inhibits the reaction [SNCA protein promotes the reaction [Paraquat results in increased cell death]], in Dopaminergic Neurons, Cell Line, Transformed (PMID 27324791)
- Ascorbic Acid inhibits the reaction [triethylene glycol dimethacrylate results in increased cell death], in Odontoblasts, Cell Line (PMID 33248029)
- Ascorbic Acid promotes the reaction [juglone results in increased cell death], in Thyroid Gland, Cell Line, Tumor (PMID 29992683)
- Ascorbic Acid results in increased cell death, in Thyroid Gland, Cell Line, Tumor (PMID 29992683)
- [Amitrole results in increased susceptibility to [Ascorbic Acid co-treated with Vitamin K 3]] which results in decreased cell growth, in MCF-7 Cells (PMID 29467594)
- [Arsenic Trioxide results in increased susceptibility to [Ascorbic Acid co-treated with Vitamin K 3]] which results in decreased cell growth, in MCF-7 Cells (PMID 29467594)
- [Ascorbic Acid co-treated with Doxorubicin] results in decreased cell growth, in Prostate, Cell Line, Tumor (PMID 23212659)
- [Ascorbic Acid co-treated with Doxorubicin] results in decreased cell growth, in A549 Cells (PMID 23212659)
- [Ascorbic Acid co-treated with Doxorubicin] results in decreased cell growth, in Colon, Cell Line, Tumor (PMID 23212659)
- [Ascorbic Acid co-treated with Doxorubicin] results in decreased cell growth, in Bone and Bones, Cell Line, Tumor (PMID 23212659)
- [Ascorbic Acid co-treated with Emodin] results in decreased cell growth, in Bone and Bones, Cell Line, Tumor (PMID 23212659)
- [Ascorbic Acid co-treated with Emodin] results in decreased cell growth, in Colon, Cell Line, Tumor (PMID 23212659)
- [Ascorbic Acid co-treated with Emodin] results in decreased cell growth, in A549 Cells (PMID 23212659)
- [Ascorbic Acid co-treated with Emodin] results in decreased cell growth, in Prostate, Cell Line, Tumor (PMID 23212659)
- [Ascorbic Acid co-treated with ferrous sulfate] results in decreased cell growth, in Skin, Cell Line (PMID 17879260)
- Ascorbic Acid inhibits the reaction [Cadmium Chloride results in decreased cell growth], in HCT116 Cells (PMID 28690196)
- Ascorbic Acid promotes the reaction [Emodin results in decreased cell growth], in Prostate, Cell Line, Tumor (PMID 23212659)
- Ascorbic Acid results in decreased cell growth, in Prostate, Cell Line, Tumor (PMID 23212659)
- Butylated Hydroxytoluene inhibits the reaction [[Ascorbic Acid co-treated with ferrous sulfate] results in decreased cell growth], in Skin, Cell Line (PMID 17879260)
- CAT protein inhibits the reaction [[Arsenic Trioxide results in increased susceptibility to [Ascorbic Acid co-treated with Vitamin K 3]] which results in decreased cell growth], in MCF-7 Cells (PMID 29467594)
- [Hyaluronic Acid co-treated with Chondroitin Sulfates] inhibits the reaction [[Ascorbic Acid co-treated with ferrous sulfate] results in decreased cell growth], in Skin, Cell Line (PMID 17879260)
- [Arsenic Trioxide co-treated with Ascorbic Acid] results in decreased cell population proliferation, in Bone and Bones, Cell Line, Tumor (PMID 38160894)
- Arsenic Trioxide promotes the reaction [Ascorbic Acid results in decreased cell population proliferation], in Bone and Bones, Cell Line, Tumor (PMID 38160894)
- [Arsenic Trioxide results in increased susceptibility to Ascorbic Acid] which results in decreased cell population proliferation, in Bone and Bones, Cell Line, Tumor (PMID 38160894)
- [Ascorbic Acid co-treated with alpha-Tocopherol co-treated with ferulic acid] inhibits the reaction [[Ozone co-treated with Oxygen] results in decreased cell population proliferation], in Keratinocytes (PMID 26270818)
- Ascorbic Acid promotes the reaction [Arsenic Trioxide results in decreased cell population proliferation], in Bone and Bones, Cell Line, Tumor (PMID 38160894)
- Ascorbic Acid results in decreased cell population proliferation, in Bone and Bones, Cell Line, Tumor (PMID 38160894)
- Ascorbic Acid results in increased cell population proliferation, in Keratinocytes, Cell Line (PMID 16342676)
- [Ascorbic Acid results in increased susceptibility to Arsenic Trioxide] which results in decreased cell population proliferation, in Bone and Bones, Cell Line, Tumor (PMID 38160894)
- Ascorbic Acid inhibits the reaction [sodium arsenite results in decreased cell redox homeostasis], in Bronchi, Epithelial Cells, Cell Line, Transformed (PMID 33388378)
- Ascorbic Acid inhibits the reaction [[sodium arsenite results in decreased cell redox homeostasis] which results in decreased abundance of Sulfhydryl Compounds], in Bronchi, Epithelial Cells, Cell Line, Transformed (PMID 33388378)
- Arsenic Trioxide promotes the reaction [Ascorbic Acid results in decreased cellular metabolic process], in Bone and Bones, Cell Line, Tumor (PMID 38160894)
- [Arsenic Trioxide results in increased susceptibility to Ascorbic Acid] which results in decreased cellular metabolic process, in Bone and Bones, Cell Line, Tumor (PMID 38160894)
- Ascorbic Acid inhibits the reaction [Acetaminophen results in decreased cellular metabolic process], in Liver, Cell Line (PMID 20465405)
- Ascorbic Acid inhibits the reaction [Hydrogen Peroxide results in decreased cellular metabolic process], in Fibroblasts, Cells, Cultured (PMID 28285367)
- Ascorbic Acid inhibits the reaction [Hydrogen Peroxide results in decreased cellular metabolic process], in A549 Cells (PMID 35478211)
- Ascorbic Acid inhibits the reaction [hydroxyethyl methacrylate results in decreased cellular metabolic process], in Odontoblasts, Cell Line (PMID 33248029)
- Ascorbic Acid inhibits the reaction [[lead acetate results in increased abundance of Lead] which results in decreased cellular metabolic process], in Hep G2 Cells (PMID 31610155)
- Ascorbic Acid inhibits the reaction [triethylene glycol dimethacrylate results in decreased cellular metabolic process], in Odontoblasts, Cell Line (PMID 33248029)
- Ascorbic Acid promotes the reaction [Arsenic Trioxide results in decreased cellular metabolic process], in Bone and Bones, Cell Line, Tumor (PMID 38160894)
- Ascorbic Acid results in decreased cellular metabolic process, in Bone and Bones, Cell Line, Tumor (PMID 38160894)
- [Ascorbic Acid results in increased susceptibility to Arsenic Trioxide] which results in decreased cellular metabolic process, in Bone and Bones, Cell Line, Tumor (PMID 38160894)
- [Ascorbic Acid binds to Free Radicals] which results in increased cellular oxidant detoxification, in Cell Line, Tumor (PMID 31545954)
- [[Ascorbic Acid binds to Free Radicals] which results in increased cellular oxidant detoxification] which results in decreased abundance of 1,1-diphenyl-2-picrylhydrazyl, in Cell Line, Tumor (PMID 31545954)
- Ascorbic Acid results in increased cellular oxidant detoxification, in PC-3 Cells (PMID 31433962)
- Ascorbic Acid results in increased cellular oxidant detoxification, in Hep G2 Cells (PMID 34655286)
- [Ascorbic Acid results in increased cellular oxidant detoxification] which results in decreased abundance of Free Radicals, in Hep G2 Cells (PMID 34655286)
- [Ascorbic Acid results in increased cellular oxidant detoxification] which results in decreased abundance of Reactive Oxygen Species, in PC-3 Cells (PMID 31433962)
- Ascorbic Acid inhibits the reaction [chromium hexavalent ion promotes the reaction [Antimycin A results in decreased cellular respiration]], in HeLa Cells, Mitochondria (PMID 24732427)
- Ascorbic Acid inhibits the reaction [chromium hexavalent ion promotes the reaction [Rotenone results in decreased cellular respiration]], in HeLa Cells, Mitochondria (PMID 24732427)
- Ascorbic Acid inhibits the reaction [chromium hexavalent ion results in decreased cellular respiration], in HeLa Cells, Mitochondria (PMID 24732427)
- [allyl isothiocyanate co-treated with Ascorbic Acid] inhibits the reaction [dibutylnitrosamine results in increased cellular response to DNA damage stimulus], in Hep G2 Cells (PMID 17582584)
- [allyl isothiocyanate co-treated with Ascorbic Acid] inhibits the reaction [N-nitrosopiperidine results in increased cellular response to DNA damage stimulus], in Hep G2 Cells (PMID 17582584)
- Ascorbic Acid affects the reaction [indole-3-carbinol affects the reaction [N-nitrosopiperidine results in increased cellular response to DNA damage stimulus]], in Hep G2 Cells (PMID 17582584)
- Ascorbic Acid inhibits the reaction [[1,2-dihydroxynaphthalene affects the activity of TOP2A protein] which results in increased cellular response to DNA damage stimulus] (PMID 33760604)
- Ascorbic Acid inhibits the reaction [[1,2-dihydroxynaphthalene affects the activity of TOP2B protein] which results in increased cellular response to DNA damage stimulus] (PMID 33760604)
- Ascorbic Acid inhibits the reaction [[1,2-dihydroxynaphthalene results in increased DNA topoisomerase type II (double strand cut, ATP-hydrolyzing) activity] which results in increased cellular response to DNA damage stimulus] (PMID 33760604)
- Ascorbic Acid inhibits the reaction [[1,2-naphthoquinone affects the activity of TOP2A protein] which results in increased cellular response to DNA damage stimulus] (PMID 33760604)
- Ascorbic Acid inhibits the reaction [[1,2-naphthoquinone results in increased DNA topoisomerase type II (double strand cut, ATP-hydrolyzing) activity] which results in increased cellular response to DNA damage stimulus] (PMID 33760604)
- Ascorbic Acid inhibits the reaction [[quinone affects the activity of TOP2A protein] which results in increased cellular response to DNA damage stimulus] (PMID 33760604)
- Ascorbic Acid inhibits the reaction [[quinone affects the activity of TOP2B protein] which results in increased cellular response to DNA damage stimulus] (PMID 33760604)
- Ascorbic Acid inhibits the reaction [[quinone results in increased DNA topoisomerase type II (double strand cut, ATP-hydrolyzing) activity] which results in increased cellular response to DNA damage stimulus] (PMID 33760604)
- Ascorbic Acid promotes the reaction [Ethacrynic Acid results in increased cellular response to DNA damage stimulus], in HCT116 Cells (PMID 25817893)
- Ascorbic Acid promotes the reaction [indole-3-carbinol inhibits the reaction [dibutylnitrosamine results in increased cellular response to DNA damage stimulus]], in Hep G2 Cells (PMID 17582584)
- Ascorbic Acid promotes the reaction [phenethyl isothiocyanate inhibits the reaction [dibutylnitrosamine results in increased cellular response to DNA damage stimulus]], in Hep G2 Cells (PMID 17582584)
- Ascorbic Acid promotes the reaction [phenethyl isothiocyanate inhibits the reaction [N-nitrosopiperidine results in increased cellular response to DNA damage stimulus]], in Hep G2 Cells (PMID 17582584)
- Ascorbic Acid inhibits the reaction [[Quercetin affects cellular response to UV-B] which results in increased positive regulation of keratinocyte apoptotic process], in Keratinocytes, Cell Line (PMID 19138980)
- Ascorbic Acid results in decreased cellular response to UV-B, in HaCaT Cells (PMID 36063024)
- [Ascorbic Acid results in decreased cellular response to UV-B] which results in decreased negative regulation of cellular metabolic process, in HaCaT Cells (PMID 36063024)
- [Ascorbic Acid results in decreased cellular response to UV-B] which results in decreased positive regulation of reactive oxygen species biosynthetic process, in HaCaT Cells (PMID 36063024)
- Ascorbic Acid inhibits the reaction [Hydrogen Peroxide results in increased cellular senescence], in Dermis, Fibroblasts, Cell Line (PMID 36500241)
- Ascorbic Acid affects cholesterol metabolic process, in Serum (PMID 22421054)
- Ascorbic Acid inhibits the reaction [[Valproic Acid affects cholesterol metabolic process] which results in increased abundance of Cholesterol], in Hepatocytes, Cell Line (PMID 33007364)
- [[Bicarbonates co-treated with Glutathione co-treated with Ascorbic Acid co-treated with lumacaftor co-treated with ivacaftor] results in increased cilium movement] which results in increased mucus secretion, in Bronchi, Epithelial Cells, Cells, Cultured (PMID 32374624)
- [Bicarbonates co-treated with Glutathione co-treated with Ascorbic Acid] results in increased cilium movement, in Bronchi, Epithelial Cells, Cells, Cultured (PMID 32374624)
- [[Bicarbonates co-treated with Glutathione co-treated with Ascorbic Acid] results in increased cilium movement] which results in increased mucus secretion, in Bronchi, Epithelial Cells, Cells, Cultured (PMID 32374624)
- Ascorbic Acid inhibits the reaction [Particulate Matter results in increased detection of oxidative stress], in Lung, Epithelial Cells, Cell Line, Tumor (PMID 34601066)
- Ascorbic Acid inhibits the reaction [[Vehicle Emissions affects detection of oxidative stress] which results in increased abundance of Reactive Oxygen Species], in Lung, Epithelial Cells, Cell Line, Tumor (PMID 34601066)
- Ascorbic Acid results in decreased detection of oxidative stress, in Breast, Cell Line, Tumor (PMID 31576639)
- Ascorbic Acid inhibits the reaction [sodium arsenite results in increased DNA catabolic process, endonucleolytic], in U937 Cells (PMID 28703385)
- Ascorbic Acid inhibits the reaction [Benzo(a)pyrene affects DNA methylation on cytosine within a CG sequence], in Lung, Epithelial Cells, Cell Line (PMID 27901495)
- Acetylcysteine inhibits the reaction [[Iron co-treated with Ascorbic Acid] results in increased DNA modification], in Lung, Epithelial Cells, Cell Line, Tumor (PMID 26381084)
- [Iron co-treated with Ascorbic Acid] results in increased DNA modification, in Lung, Epithelial Cells, Cell Line, Tumor (PMID 26381084)
- [Ascorbic Acid co-treated with ferrous sulfate] results in decreased glutathione biosynthetic process, in Skin, Cell Line (PMID 17879260)
- Butylated Hydroxytoluene inhibits the reaction [[Ascorbic Acid co-treated with ferrous sulfate] results in decreased glutathione biosynthetic process], in Skin, Cell Line (PMID 17879260)
- [Hyaluronic Acid co-treated with Chondroitin Sulfates] inhibits the reaction [[Ascorbic Acid co-treated with ferrous sulfate] results in decreased glutathione biosynthetic process], in Skin, Cell Line (PMID 17879260)
- [juglone co-treated with Ascorbic Acid] results in decreased glutathione biosynthetic process, in Thyroid Gland, Cell Line, Tumor (PMID 29992683)
- [Arsenic Trioxide co-treated with Ascorbic Acid co-treated with Disulfiram] affects glutathione metabolic process, in Pancreas, Cell Line, Tumor (PMID 24126434)
- [[Arsenic Trioxide co-treated with Ascorbic Acid co-treated with Disulfiram] affects glutathione metabolic process] which results in decreased abundance of Glutathione, in Pancreas, Cell Line, Tumor (PMID 24126434)
- Ascorbic Acid inhibits the reaction [[Hydrogen Peroxide affects glutathione metabolic process] which results in decreased abundance of Glutathione], in Fibroblasts, Cells, Cultured (PMID 28285367)
- Ascorbic Acid promotes the reaction [Eosine I Bluish results in increased glutathione metabolic process], in HL-60 Cells (PMID 24488945)
- Ascorbic Acid inhibits the reaction [Hydrogen Peroxide results in increased glutathione peroxidase activity], in Fibroblasts, Cells, Cultured (PMID 28285367)
- Ascorbic Acid inhibits the reaction [[lead acetate results in increased abundance of Lead] which results in decreased glutathione transferase activity], in Hep G2 Cells (PMID 31610155)
- Ascorbic Acid inhibits the reaction [[sodium arsenite results in increased negative regulation of transferase activity] which results in decreased glutathione transferase activity], in Bronchi, Epithelial Cells, Cell Line, Transformed (PMID 33388378)
- Ascorbic Acid results in increased glutathione transferase activity, in Hep G2 Cells (PMID 31610155)
- Ascorbic Acid results in decreased inorganic anion import across plasma membrane, in Lung, Cell Line, Tumor (PMID 25977998)
- [Ascorbic Acid results in decreased inorganic anion import across plasma membrane] which results in decreased uptake of chromium hexavalent ion, in Lung, Cell Line, Tumor (PMID 25977998)
- Ascorbic Acid inhibits the reaction [Silver analog results in decreased lactate dehydrogenase activity], in Umbilicus, Endothelial Cells, Cell Line, Tumor (PMID 24463055)
- Arsenic Trioxide promotes the reaction [[Ascorbic Acid affects lactate metabolic process] which results in decreased abundance of Lactic Acid], in Bone and Bones, Cell Line, Tumor (PMID 38160894)
